Module: Exosome, archaea
KEGG module M00390
Type: Structural complex
This entry has been withdrawn from the current release.

[Required orthologs, block by block]
(1) complex of [exosome complex component CSL4 (CSL4, EXOSC1, K07573) or exosome complex component RRP4 (RRP4, EXOSC2, K03679)] + exosome complex component RRP41 (RRP41, EXOSC4, K11600) + exosome complex component RRP42 (RRP42, EXOSC7, K12589) Genes: human EXOSC1, EXOSC2, EXOSC4, EXOSC7; budding yeast CSL4, RRP4, SKI6, RRP42; Arabidopsis AT5G38890, RRP4, RRP41, AT3G07750.

[Logical definition]
(K07573,K03679)+K11600+K12589
